RHEA:17101: acylcarnitine hydrolase

Enzyme classification: EC 3.1.1.28, acylcarnitine hydrolase
Equation: an O-acyl-(R)-carnitine + H2O = (R)-carnitine + a fatty acid + H(+)
Left side:
- an O-acyl-(R)-carnitine [O-acyl-L-carnitine]: CHEBI:75659; formula C8H14NO4R, charge 0; SMILES *C(=O)O[C@H](CC(=O)[O-])C[N+](C)(C)C
- H2O [water]: CHEBI:15377; formula H2O, charge 0; SMILES O
Right side:
- (R)-carnitine: CHEBI:16347; formula C7H15NO3, charge 0; SMILES C[N+](C)(C)C[C@H](O)CC(=O)[O-]
- a fatty acid [fatty acid anion]: CHEBI:28868; formula CO2R, charge -1; SMILES *C(=O)[O-]
- H(+) [hydron]: CHEBI:15378; formula H, charge 1; SMILES [H+]
Reaction SMILES (left to right): *C(=O)O[C@H](CC(=O)[O-])C[N+](C)(C)C.[H]O[H]>>C[N+](C)(C)C[C@H](O)CC(=O)[O-].*C(=O)[O-].[H+]
Status: approved, chemically balanced.
Gene Ontology function: GO:0047619 acylcarnitine hydrolase activity
Cross-references: MetaCyc ACYLCARNITINE-HYDROLASE-RXN; KEGG R01924

Enzymes curated in Swiss-Prot (2 proteins, 2 organisms):
- Mus musculus (Mouse): Ces2c, Acylcarnitine hydrolase (Q91WG0; experimental; PMID:12859986)
- Rattus norvegicus (Rat): Ces2c, Acylcarnitine hydrolase (O70631; by similarity)

Literature: PMID:12859986, PMID:5806585, PMID:4026306
